SynGO synapse annotation of Ppfia2
GO-CAM causal activity model. Organism: Rattus norvegicus.
Rationale: An knockdown for liprin a2 (a2 KD) is using in rat hippocampal cultures to study its role in synaptic transmission. a2 KD induced a significant reduction in action-potential induced vesicle release as measured with electrophysiology (figure 3F). The response to hypertonic sucrose was also reduced (Figure 3G), suggesting in defect in priming. Besides the electrophysiology experiments, the authors also use two imaging methods (synaptophysin-Phluorin, Figure 3J-M) and FM dyes (Figure 2G-J) to demonstrate that 2a KD has a defect in vesicle fusion. The knockdown is validated in several ways. In western blot, the shRNA affects 2a levels without affecting other liprins (Figure 2 A-F). The shRNA also decreases the liprin 2a signal at synapses in confocal microscopy (Figure 2D). Overexpression of liprin 2a can rescue the excitatory evoked response to near wild type levels (figure S1). An independent shRNA shows a similar phenotype (figure s1).. Experimental description: Primary hippocampal cultures were prepared from embryonic day 18 rat brains.

Annotated activities:
1. activity of Ppfia2 [RNAi, cell-based assay, patch-clamp recording, wide-field fluorescence microscopy: PMID 23751498]
   part of: regulation of synaptic vesicle exocytosis (occurs in glutamatergic synapse (part of hippocampal formation)) [PMID 23751498]

Gene products: Ppfia2